Reaction: L-homoserine lactone + Carboxylates = Acyl-homoserine-lactones + H2O
Not balanced or not checked.
Compounds:
- L-homoserine lactone (MNXM1834; chebi:58633), C4H8NO2, charge 1, SMILES [NH3+][C@H]1CCOC1=O
- Carboxylates (MNXM496984; seedM:cpd26675), CHO2*, charge 0, SMILES [*]C(=O)O[H]
- Acyl-homoserine-lactones (MNXM491062; seedM:cpd22307), C5H6NO3*, charge 0, SMILES [*]C(=O)N[C@H]1CCOC1=O
- H2O (WATER; mnx:WATER), H2O, charge 0, SMILES [H]O[H]

The same reaction in each source database:
- ModelSEED: H2O + Acyl-homoserine-lactones = 2-Aminobutan-4-olide + Carboxylates
- ModelSEED: H2O + Acyl-homoserine-lactones = L-Homoserine lactone + Carboxylates

Names: acyl-homoserine-lactone acylase; 3.5.1.97-RXN.c; AHL-acylase; AiiD; N-acyl-L-homoserine-lactone amidohydrolase; N-acyl-homoserine lactone acylase; PA2385 protein; PvdQ; QuiP; acyl-homoserine lactone acylase; quorum-quenching AHL acylase; quorum-quenching enzyme
EC numbers: 3.5.1.97 (acyl-homoserine-lactone acylase)
Source identifiers: ModelSEED rxn18175, ModelSEED rxn43370
MetaNetX MNXR174508
